carbendazim
organism not stated, Comparative Toxicogenomics Database, MeSH C006698

Effects on cell and tissue processes:
- carbendazim results in decreased cell cycle, in Tumor Cells, Cultured (PMID 19001156)
